Relations of Homo sapiens RPS20 in Comparative Toxicogenomics Database, through Pathway Commons
This database curates links between chemicals and genes. Its gene-to-gene pairs are inferred by rule, often only because both genes are linked to the same chemical, so the cited papers may not show a direct effect.

RPS20 has its expression controlled by FGF2 [PMID 37664457]; LARP1 [PMID 25940091].
RPS20 has its state changed by AQP7 [PMID 11972053, 32406909]; AQP9 [PMID 11972053, 19341753, 32406909]; AS3MT [PMID 28537708, 32406909]; CTSL [PMID 23968587, 32406909]; CYP1A2 [PMID 12814970, 27156127]; CYP1B1 [PMID 15479032, 27156127]; GSTO1 [PMID 16930657, 32406909]; PNP [PMID 12928150, 19248796, 32406909]; SLC22A6 [PMID 21244849, 27156127]; SLCO1B1 [PMID 16479312, 32406909].
RPS20 is affected by 17beta-estradiol [PMID 17404688, 23019147]; 17beta-hydroxy-17-methylestra-4,9,11-trien-3-one [PMID 17220478]; 2,4,6-tribromophenol [PMID 31675489]; 2-amino-14,16-dimethyloctadecan-3-ol [PMID 32044396]; 3',5'-cyclic UMP; 3,3',5,5'-tetrabromobisphenol A [PMID 31675489]; 4,4'-sulfonyldiphenol [PMID 34186270]; Amino Acids [PMID 25940091]; CGP 52608 [PMID 28238834]; Selenium [PMID 19244175]; arsenite(3-) [PMID 32406909]; azoxystrobin [PMID 33512557]; benzo[a]pyrene [PMID 27901495]; benzo[a]pyrene diol epoxide I [PMID 19150397, 20382639]; bisphenol A [PMID 31675489, 37567409]; caffeine [PMID 31195006, 35688186]; chloropicrin [PMID 26352163]; chromium(6+) [PMID 30690063]; decabromodiphenyl ether [PMID 31675489]; genistein [PMID 27156127]; ivermectin [PMID 32959892]; perfluorooctanoic acid [PMID 26879310]; picoxystrobin [PMID 33512557]; potassium dichromate [PMID 11678601]; progesterone [PMID 17404688].
RPS20 is affected by pyrimidifen [PMID 33512557]; ribonucleotide; sirolimus [PMID 25940091]; sodium arsenite [PMID 30528433]; trichostatin A [PMID 26272509].
RPS20 is in a complex with EIF4G1; ESR1; G3BP1; LARP1; NDRG1; RORA.